bromoacetate
Gallus gallus, Comparative Toxicogenomics Database, MeSH C016274

Bromoacetate results in decreased expression of mRNA:
- ATG5, BCL2, BECN1, CAT, CPT1A, GPX1, HMGCR, MAP1LC3A, MAP1LC3B, PPARA, PRKAA1, SOD1, SOD2, ULK1 (PMID 35988748)

Bromoacetate results in increased expression of mRNA:
- ACACA, CASP3, CYCS, NFKB1, NOS2, PPAT, PTGS2, TMBIM4, TP53 (PMID 35988748)

Bromoacetate results in increased expression of protein:
- CASP3, SQSTM1 (PMID 35988748)

Bromoacetate results in increased phosphorylation of mRNA:
- MTOR, RELA (PMID 35988748)

Bromoacetate results in decreased activity of mRNA:
- CAT (PMID 35988748)

Bromoacetate results in decreased expression of protein:
- ULK1 (PMID 35988748)
